One subsystem of Canto-Encalada2022-FBA of simultaneous degradation of ammonia and pollutants (BioModels BIOMD0000001061), a genome-scale metabolic model of Nitrosomonas europaea: 1 reaction and 2 genes.
The model assigns no subsystems; reactions are grouped by the KEGG pathway of their KEGG reaction, so a group may be only a fragment of its pathway.

1. UDPglucose 4-epimerase, EC 5.1.3.2
   UDPglucose <-> UDPgalactose  (cytosol)
   Genes: ALW85_RS02645 and ALW85_RS03550

Genes: ALW85_RS02645, ALW85_RS03550

Subsystem: Galactose metabolism